Rer1 family protein
KEGG ortholog K29081
Symbol: RER1

## Genes in model organisms
- Drosophila melanogaster (fruit fly): CG11857
- Arabidopsis thaliana (thale cress): AT2G18240, RER1B, ATRER1C1, ATRER1A
- Rattus norvegicus (rat): Rer1
- Oryza sativa japonica (Japanese rice): 107275316, 4326147, 4345237
